Reaction catalysed:
- Eliminative cleavage of alginate to give oligosaccharides with 4-deoxy-alpha-L-erythro-hex-4-enuronosyl groups at their non-reducing ends and beta-D-mannuronate at their reducing end
Cofactors recorded on its proteins: Ca(2+) (1)
Pathways recorded on its proteins:
- Glycan biosynthesis; alginate biosynthesis (1)

Swiss-Prot proteins (26 in 25 organisms):
- Azotobacter chroococcum mcd 1: algL (O50660)
- Azotobacter vinelandii: algE7 (Q9ZFG9), algL (O52195)
- Azotobacter vinelandii (strain DJ / ATCC BAA-1303): algL (C1DP89)
- Cobetia marina (Deleya marina): algL (Q9ZNB7)
- Klebsiella pneumoniae: alyA (Q59478)
- Photobacterium sp. (strain ATCC 43367): alxM (P39049)
- Pseudomonas aeruginosa (strain ATCC 15692 / DSM 22644 / CIP 104116 / JCM 14847 / LMG 12228 / 1C / PRS 101 / PAO1): algL (Q06749)
- Pseudomonas aeruginosa (strain LESB58): algL (B7UUU9)
- Pseudomonas aeruginosa (strain UCBPP-PA14): algL (Q02R18)
- Pseudomonas alginovora: aly (Q59639)
- Pseudomonas entomophila (strain DSM 28517 / CCUG 61470 / CECT 7985 / L48): algL (Q1I563)
- Pseudomonas fluorescens: algL (P59786)
- Pseudomonas fluorescens (strain ATCC BAA-477 / NRRL B-23932 / Pf-5): algL (Q4KHY5)
- Pseudomonas fluorescens (strain Pf0-1): algL (Q3KHR0)
- Pseudomonas fluorescens (strain SBW25): algL (C3KDZ3)
- Pseudomonas paraeruginosa (strain DSM 24068 / PA7) (Pseudomonas aeruginosa (strain PA7)): algL (A6V1P7)
- Pseudomonas putida (strain ATCC 47054 / DSM 6125 / CFBP 8728 / NCIMB 11950 / KT2440): algL (Q88ND1)
- Pseudomonas putida (strain ATCC 700007 / DSM 6899 / JCM 31910 / BCRC 17059 / LMG 24140 / F1): algL (A5W8V4)
- Pseudomonas putida (strain GB-1): algL (B0KGQ9)
- Pseudomonas putida (strain W619): algL (B1J479)
- Pseudomonas sp. (strain OS-ALG-9): aly (Q06365)
- Pseudomonas syringae pv. syringae: algL (Q9L7P2)
- Pseudomonas syringae pv. syringae (strain B728a): algL (Q4ZXL0)
- Pseudomonas syringae pv. tomato (strain ATCC BAA-871 / DC3000): algL (Q887Q5)
- Stenotrophomonas maltophilia (strain K279a): Smlt1473 (B2FHL8)

This is EC 4.2.2.3, mannuronate-specific alginate lyase.
Other names: alginate lyase I; poly(beta-D-mannuronate) lyase; poly(mana) alginate lyase
Class: Lyases (EC 4.-.-.-) > Carbon-oxygen lyases (EC 4.2.-.-) > Acting on polysaccharides (EC 4.2.2.-)
Comments:
- The enzyme catalyzes the degradation of alginate by a beta-elimination reaction.
- It cleaves the (1->4) bond between beta-D-mannuronate and either alpha-L-guluronate or beta-D-mannuronate, generating oligosaccharides with 4-deoxy-alpha-L-erythro-hex-4-enuronosyl groups at their non-reducing ends and beta-D-mannuronate at the reducing end.
- Depending on the composition of the substrate, the enzyme produces oligosaccharides ranging from two to four residues, with preference for shorter products. cf. EC 4.2.2.11.
- Formerly EC 4.2.99.4.
